Clybl (MGI:MGI:1916884)
GO-CAM causal activity model. Organism: Mus musculus.

Other statements:
- Clybl (located in mitochondrion) [high throughput direct assay: PMID 18614015]